Aurothioglucose (USP)
KEGG drug D00991
Also called: Solganal (TN)

## Properties
* Formula: C6H11AuO5S
* Exact mass: 391.9993
* Mol weight: 392.18

## Efficacy
* Antirheumatic

## Class
* Anti-inflammatory
* DG01985  Disease modifying anti-rheumatic drug (DMARD)
* DG01912  Gold preparations

## Classification
* Anatomical Therapeutic Chemical (ATC) classification > M MUSCULO-SKELETAL SYSTEM > M01 ANTIINFLAMMATORY AND ANTIRHEUMATIC PRODUCTS > M01C SPECIFIC ANTIRHEUMATIC AGENTS > M01CB Gold preparations > M01CB04 Aurothioglucose
* Drug groups > Anti-inflammatory > DG01985  Disease modifying anti-rheumatic drug (DMARD) > DG01912  Gold preparations

## Comment
* Gold preparation
* Same as: C08193
* ATC code: M01CB04

## Cross-references
* CAS: 12192-57-3
* PubChem: 7848054
* NIKKAJI: J34.142H
